Regulon: PIB2 regulon
Species: Saccharomyces cerevisiae S288c
Database: YEASTRACT+
Systematic name: YGL023C
Product: Pib2p
Targets: 370 genes: 0 with DNA binding evidence, 370 with expression evidence, 0 with both
Sign: positive means that the factor raises the gene's expression

Microarray analysis - WT vs TF Deletion (indirect evidence; Reimand 2010, PMID 20385592). Strain BY4741; S288C; R1158. Condition: Standard YPD conditions Dataset ewxtracted from The Longhorn Array Database (LAD). Transcription factor gene deletion. Genes positively regulated (281):
PHO5, FES1, PGI1, AAG1, HIS7, PHO89, CHA1, SGF29, PWP2, PAT1, RRP42, IDP1, SYO1, BSC1, YDR034C-A, ATC1, MSS116, UME6, GCD6, LYS4, HEL2, PRO1, UTP4, SVF1, ARO10,
IES6, MCM3, NUG1, GCD11, TPA1, ALD5, MET6, YER138W-A, CEG1, PRP43, NSA1, PIB2, LEU1, YGR079W, YGR160W, ZPR1, PFK1, APL6, MES1, YHR020W, YCK1, ARO9, YHR145C, DBP8, NVJ1,
RIX1, PHO12, RPN2, YIL060W, YIL059C, ACO2, ILV3, CCT5, URA1, LOS1, RPC25, OAC1, YKL030W, MAE1, VPS1, TRM2, GRC3, FRS1, LAM6, EMP70, KIN2, CHA4, REA1, DIP2, TIS11,
SEC10, PWP1, NOP56, FRE1, UTP13, HSP60, DBP9, CDC3, MMS22, NMA1, GAS2, KAP95, ILV5, RSC2, REH1, UTP21, INA1, URA4, FPR4, SST2, ERO1, UTP14, IMD4, YMD8, YML018C,
TRM9, SPT5, GIS4, PLB2, HXT2, FET3, UBX4, MOT3, NAM7, UTP15, ILV2, ASI1, RRB1, NDE1, TIF34, YMR158C-A, CEP3, HSC82, PFK2, EFR3, GAS3, GUA1, RRP5, FAA4, RKR1,
FCP1, HAS1, GAS1, PSE1, NIP1, FET4, SEC21, FOL1, RPA49, CRS1, POP1, ADE12, WHI3, SRP1, KRE33, NMA111, DBP2, YNL109W, MKT1, FKH2, AQR1, YDJ1, NOP2, PHO91, ACC1,
DBP6, LYS9, POP2, PUL4, HPF1, NOP8, ARG8, PFK27, MDH2, TRM11, HRP1, SMF1, YOL118C, WSC3, NDJ1, SDD3, WRS1, BRX1, HST1, RIB2, GPD2, ARG1, NOP12, YOL036W, MDM38,
IFM1, DIS3, YOL013W-A, STI1, WHI2, NOB1, UFE1, ECM3, SEC63, GCD1, YTM1, NOP58, ALA1, YOR342C, TYE7, MSC6, PRT1, MRS6, ATF1, SAM3, SAM4, DIM1, THI21, HSP82, NEW1,
TYW1, AFT2, NAB3, TRE1, MEX67, NAN1, TFB2, SSE1, SYH1, NOG1, GLR1, ELP3, GCR1, TIM50, LCL1, YPL044C, PMA2, SVL3, VTC3, SWI1, RRP12, RPA135, SDD4, YME1, TAH18,
ARO7, TKL1, RBG1, SPO7, PHO11, YBL107W-A, YBL077W, PIN4, NCL1, MTR4, KAR2, YAR009C, YDR098C-A, YDR170W-A, YDR210C-C, YDR210W-A, YDR365W-B, YDR365W-A, LYS20, YER138C, YGR038C-A, YAR010C, YGR161C-C, YJR027W, YJR028W,
LYS21, YLR035C-A, YLR157C-A, YLR256W-A, YLR410W-A, YML040W, YMR045C, YNL284C-A, YOL103W-B, YOL103W-A, YOR142W-B, YOR192C-A, YOR343W-B, YOR343W-A, YPL257W-B, YBL005W-A, YBR012W-A, YBL101W-A, YCL020W, YDR261W-A, YFL002W-B, YGR161W-A, YHR214C-B, YHR214C-C, YJR029W,
YLR410W-B, YML045W-A, YMR046C, YMR050C, YOR192C-B, YPR158W-B

Microarray analysis - WT vs TF Deletion (indirect evidence; Reimand 2010, PMID 20385592). Strain BY4741; S288C; R1158. Condition: Standard YPD conditions Dataset ewxtracted from The Longhorn Array Database (LAD). Transcription factor gene deletion. Genes negatively regulated (89):
YBR178W, YPC1, YBR209W, AME1, VVS1, GID7, YCL023C, CIT2, YPD1, MGT1, MSH5, ERP3, CNL1, BCS1, CWC21, YDR491C, GPA2, SRB4, YER039C-A, HMF1, COS4, SNZ3, RAD54, YGL088W, YGL069C,
NPY1, COG7, UGA1, GSC2, SLX9, CLD1, DAM1, THI4, CBP4, YCH1, PHO81, ECM12, MSR1, SLM1, IRC24, YJL218W, UBP12, ASG7, TPK1, SAP185, THI11, APN1, PTR2, ENT4, RIX7,
EMA19, CDC45, TML25, YLR156W, BNA5, BOP2, ATG33, COX8, CVM2, RCH1, ALD2, ADG3, MLO1, YMR254C, URA10, YMR306C-A, YMR315W, SNZ2, NNR1, YNL134C, YNL043C, ATG3, YOL163W, VPS68, MIM1,
TLG2, GLO4, RUP1, YOR289W, YOR392W, POC4, MRX11, ERV2, SNT309, NUT2, BOL3, GCV3, HOI1, MAD2
